UAMC00039
Rattus norvegicus, Comparative Toxicogenomics Database, MeSH C512119

Interactions in context:
- UAMC00039 inhibits the reaction [DPP7 protein results in increased cleavage of alanylproline-4-nitroanilide] (PMID 19188489)
